MNXR134442: R04458

Reaction: 7-hydroxy-6-methyl-8-(1-D-ribityl)lumazine + hydroquinone = 6,7-dimethyl-8-(1-D-ribityl)lumazine + 1,4-benzoquinone
Not balanced or not checked.
Compounds:
- 7-hydroxy-6-methyl-8-(1-D-ribityl)lumazine (MNXM1364227; chebi:27581), C12H16N4O7, charge 0, SMILES CC1=C(O)N(C[C@H](O)[C@H](O)[C@H](O)CO)C2=NC(=O)NC(=O)C2=N1
- hydroquinone (MNXM376; chebi:17594), C6H6O2, charge 0, SMILES OC1=CC=C(O)C=C1
- 6,7-dimethyl-8-(1-D-ribityl)lumazine (MNXM1364402; chebi:58201), C13H17N4O6, charge -1, SMILES CC1=C(C)N(C[C@H](O)[C@H](O)[C@H](O)CO)C2=NC(=O)[N-]C(=O)C2=N1
- 1,4-benzoquinone (MNXM740100; chebi:16509), C6H4O2, charge 0, SMILES O=C1C=CC(=O)C=C1

The same reaction in each source database:
- ModelSEED rxn03081 (R04458): Chinone + 6-7-Dimethyl-8--1-D-ribityllumazine = Quinol + 7-Hydroxy-6-methyl-8-ribityl lumazine
